nicotinate degradation II

Organisms with evidence: Brucella rhizosphaerae SJY1, Pseudomonas putida S16, Alcaligenes faecalis, Pseudomonas putida KT2440
Source: MetaCyc
The source copy stores no step order; order and directions below are inferred from shared metabolites.

Identifier: PWY-5033
Pathway class: Nicotinate Degradation
Part of: superpathway of nicotinate degradation
Expected taxonomic range: Bacillota

Reactions in order:
1. nicotinate + H2O + an oxidized unknown electron carrier => 6-hydroxynicotinate + a reduced unknown electron carrier (EC 1.17.99.-; RXN-11353)
   enzyme: nicotinate dehydrogenase, gene not recorded; cofactors: Mo2+, FAD; inhibited by o-phenanthroline, 2,2'-dipyridyl, atabrine, cyanate
2. 6-hydroxynicotinate + H2O + oxygen => 2,6-dihydroxynicotinate + hydrogen peroxide (EC 1.17.3.3; RXN-7585)
   enzyme: 6-hydroxynicotinate dehydrogenase, gene not recorded; cofactors: Mo2+, FAD; inhibited by cyanate, o-phenanthroline, 2,2'-dipyridyl, atabrine
3. 2,6-dihydroxynicotinate + oxygen + H2O => H+ + maleamate + formate + CO2 (RXN-7586)
   no enzyme is linked to this step in the database
4. maleamate + H2O => maleate + ammonium (EC 3.5.1.107; RXN-646)
   enzyme: maleamate amidohydrolase [Brucella rhizosphaerae SJY1], encoded by vppG (A0A075X9G2)
   enzyme: maleamate amidohydrolase [Pseudomonas putida], encoded by nicF (F8G0M0), nicF (PP_3941)
   enzyme: maleamate amidohydrolase [Alcaligenes faecalis], encoded by picF (A0A1X9WE57)
5. maleate <=> fumarate (EC 5.2.1.1; MALEATE-ISOMERASE-RXN)
   enzyme: maleate isomerase [Brucella rhizosphaerae SJY1], encoded by vppH (A0A075X8S7)
   enzyme: maleate isomerase [Pseudomonas putida], encoded by maiA (F8G0M3)
   enzyme: maleate cis-trans isomerase [Pseudomonas putida], encoded by nicE (PP_3942)
   enzyme: maleate isomerase [Alcaligenes faecalis], encoded by picG (O24766)
   enzyme: maleate cis-trans isomerase, encoded by maiA (C3K9X5); inhibited by deoxycholate, bromoacetate

Genes (7): vppG, nicF, picF, vppH, maiA, nicE, picG
